Pathway figure: Extrinsic and intrinsic apoptosis pathways, indicating pharmacological agents and their therapeutic targets
Paper: Targeting the apoptosis pathway to treat tumours of the paediatric nervous system. Marie-Claire Fitzgerald, et al. Cell Death Dis. 2022 May;13(5):460. PMC9107479, F1
Text mining of the figure suggests these Homo sapiens genes: BID, XIAP, BAX, FADD, IFNG
Text mining of the figure suggests these Mus musculus genes: Bid, Xiap, Bax, Fadd, Ifng

Caption: Proteins mediating similar functions are indicated by shading, while green shaded boxes highlight pharmacological agents. ↑ and ↓ indicates that the target is upregulated or downregulated by the drug, respectively. --| indicates inhibition of the target protein by the specified protein/drug. Created with BioRender.com.
